MNXR95160: 2 aminoadipate transaminase

Reaction: 2-oxoglutarate (MNXM1368744) + L-2-aminoadipate (MNXM1368894) = 2-oxoadipate (MNXM263) + L-glutamate (MNXM741173)
Mass and charge balanced.
EC numbers: 2.6.1.39 (2-aminoadipate transaminase)

The same reaction in each source database:
- BiGG AATA (2 aminoadipate transaminase): 2-Oxoglutarate + L 2 Aminoadipate C6H10NO4 = L-Glutamate + 2 Oxoadipate C6H6O5
- BiGG r0450 (L-2-Aminoadipate:2-oxoglutarate aminotransferase Lysine biosynthesis / Lysine degradation): 2 Oxoadipate C6H6O5 + L-Glutamate = 2-Oxoglutarate + L 2 Aminoadipate C6H10NO4
- KEGG R01939 (L-2-aminoadipate:2-oxoglutarate aminotransferase): L-2-Aminoadipate + 2-Oxoglutarate <=> 2-Oxoadipate + L-Glutamate
- MetaCyc 2-AMINOADIPATE-AMINOTRANSFERASE-RXN: L-2-aminoadipate + 2-oxoglutarate <=> 2-oxoadipate + L-glutamate
- Rhea 12601: L-2-aminoadipate + 2-oxoglutarate = 2-oxoadipate + L-glutamate
- SABIO-RK 1992: 2-Oxoglutarate + L-2-Aminoadipate = L-Glutamate + 2-Oxoadipate
- ModelSEED rxn01423 (L-2-aminoadipate:2-oxoglutarate aminotransferase; 2-aminoadipate aminotransferase; 2-aminoadipate transaminase; 2-aminoadipic aminotransferase; L-2-Aminoadipate:2-oxoglutarate aminotransferase; R01939; alpha-aminoadipate aminotransferase; glutamate-alpha-ketoadipate transaminase; glutamic-ketoadipic transaminase): 2-Oxoglutarate + L-2-Aminoadipate = L-Glutamate + 2-Oxoadipate
- ModelSEED rxn17384 (2-aminoadipic aminotransferase; 2-AMINOADIPATE-AMINOTRANSFERASE-RXN.m; 2-aminoadipate aminotransferase; 2-aminoadipate transaminase; L-2-Aminoadipate:2-oxoglutarate aminotransferase; L-2-aminoadipate:2-oxoglutarate aminotransferase; alpha-aminoadipate aminotransferase; glutamate-alpha-ketoadipate transaminase; glutamic-ketoadipic transaminase): 2-Oxoglutarate + L-2-Aminoadipate = L-Glutamate + 2-Oxoadipate
- VMH AATAi: L-2-aminoadipate(1-) + 2-Oxoglutarate => 2-oxoadipate(2-) + L-glutamate
- VMH r0450: L-2-aminoadipate(1-) + 2-Oxoglutarate => 2-oxoadipate(2-) + L-glutamate
